Oncostatin M
Homo sapiens, Comparative Toxicogenomics Database, MeSH D053683

Oncostatin M results in increased expression of mRNA:
- BCL6, STAT3 (PMID 34953855)

Interactions in context:
- Leucovorin inhibits the reaction [Pyrimethamine inhibits the reaction [Oncostatin M results in increased expression of BCL6 mRNA]] (PMID 34953855)
- Methotrexate inhibits the reaction [Oncostatin M results in increased expression of BCL6 mRNA] (PMID 34953855)
- Pyrimethamine inhibits the reaction [Oncostatin M results in increased expression of BCL6 mRNA] (PMID 34953855)
- Methotrexate inhibits the reaction [Oncostatin M results in increased expression of STAT3 mRNA] (PMID 34953855)
- Oncostatin M results in increased expression of and results in increased phosphorylation of STAT3 protein (PMID 34953855)
